Organism: Homo sapiens
EC: 2.1.1.362, 2.1.1.361
Location: Nucleus; Chromosome
General function: Involved in protein binding
Specific function: Histone methyltransferase that specifically trimethylates 'Lys-20' of histone H4. H4 'Lys-20' trimethylation represents a specific tag for epigenetic transcriptional repression. Mainly functions in pericentric heterochromatin regions, thereby playing a central role in the establishment of constitutive heterochromatin in these regions. SUV420H1 is targeted to histone H3 via its interaction with RB1 family proteins (RB1, RBL1 and RBL2) (By similarity).
Domains: SET (PF00856)

## Reactions
S-Adenosylmethionine + L-lysine-[histone] = S-Adenosylhomocysteine + N(6)-methyl-L-lysine-[histone] (experimental data)
Protein lysine + S-Adenosylmethionine = Protein N6-methyl-L-lysine + S-Adenosylhomocysteine (experimental data; R03875)
S-Adenosylmethionine + Protein N6-methyl-L-lysine = S-Adenosylhomocysteine + Protein N6,N6-dimethyl-L-lysine (experimental data; R04866)
S-Adenosylmethionine + Protein N6,N6-dimethyl-L-lysine = S-Adenosylhomocysteine + Protein N6,N6,N6-trimethyl-L-lysine (experimental data; R04867)

## Associated metabolites
S-Adenosylmethionine; S-Adenosylhomocysteine

## Pathways
Lysine degradation (map00310)

## Gene Ontology
Biological process: histone H4-K20 trimethylation; transcription, DNA-dependent; regulation of transcription, DNA-dependent
Cellular component: condensed nuclear chromosome, centromeric region
Molecular function: histone methyltransferase activity (H4-K20 specific)

## References
PMID 15489334, PMID 15498874

Protein: Histone-lysine N-methyltransferase SUV420H2 (gene SUV420H2, UniProt Q86Y97, HMDBP09039, locus 19q13.42); also called Lysine N-methyltransferase 5C, Su(var)4-20 homolog 2, Suppressor of variegation 4-20 homolog 2, Suv4-20h2